ajugose biosynthesis II (galactinol-independent)

Source: MetaCyc pathway diagram

Identifier: PWY-5343

Processes:
1. 2 verbascose => ajugose + stachyose
   catalysed by: ajugose synthase / verbascose synthase / stachyose synthase (inhibited by sucrose)
2. 2 raffinose => stachyose + sucrose
   catalysed by: ajugose synthase / verbascose synthase / stachyose synthase (inhibited by sucrose, galactinol)
3. 2 stachyose => raffinose + verbascose
   catalysed by: ajugose synthase / verbascose synthase / stachyose synthase (inhibited by sucrose)
